Pathway figure: A summary of the main enzymes involved in the classic and alternative bile acid biosynthesis pathways
Paper: Polyphenol Effects on Cholesterol Metabolism via Bile Acid Biosynthesis, CYP7A1: A Review. Karen F. Chambers, et al. Nutrients. 2019 Nov;11(11):2588. PMC6893479, Figure 2
Possible Homo sapiens genes, matched automatically to the figure's text: CYP7A1, CYP27A1, CYP8B1, CYP7B1

Caption: A summary of the main enzymes involved in the classic and alternative bile acid biosynthesis pathways. The classic pathway is controlled by the rate limiting enzyme CYP7A1 and the alternative pathway is controlled by CYP27A1; both pathways culminate in the production of cholic acid (CA) and chenodexoycholic acid (CDCA), the ratio of which depends on the activity of CYP8B1. Briefly, bile-acid biosynthesis begins with the modification of the ring structure of cholesterol, which involves oxidation and shortening of the side chain []. In the classic pathway, cholesterol is converted into 7 α-hydroxycholesterol by CYP7A1 and in subsequent steps, cytochrome P450 Family 8 Subfamily B Member 1a (CYP8B1) and sterol 27-hydroxylase (CYP27A1) are required for the synthesis of cholic acid (CA). Without CYP8B1, the product is chenodeoxycholic acid (CDCA), which is formed via the activity of CYP27A1 alone. The acidic pathway (or alternative pathway) is initiated by CYP27A1 and relies on 25-hydroxycholesterol 7-alpha-hydroxylase (CYP7B1) to produce CDCA.
